Organism: Gallus gallus

Steps:

Step 1: oxaloacetate + NADH + H+ <=> malate + NAD+
Reaction: NADH + OA + H+ → NAD + MAL
Location: mitochondrial matrix
Enzyme or catalyst: MDH2, L-malate dehydrogenase (NAD+) activity (EC 1.1.1.37)
Oxaloacetate is reversibly reduced by NADH + H+ to form malate and NAD+. No chicken enzyme capable of catalyzing this reaction has been identified, although an open reading frame capable of encoding a protein closely similar to authentic human mitochondrial malate dehydrogenase (MDH2) has been identified computationally in the ENSEMBL chicken gene set. This reaction is inferred from the known properties of mammalian MDH2 (Wolfe & Neilands 1956).
Where:
  OA = oxaloacetate(2-)
  MAL = (S)-malate(2-)
References, PMID: 13345798
Follows, from another pathway: Carboxylation of pyruvate to form oxaloacetate
Leads on, in another pathway, to: malate [mitochondrial matrix] + orthophosphate [cytosol] <=> malate [cytosol] + orthophosphate [mitochondrial matrix]

Genes (sub-pathways included) (5): DEGS1, MDH2, RCJMB04_19n23, RCJMB04_8j12, Unknown

Name of the pathway: Lipid metabolism
Reactome R-GGA-372442; GO: lipid metabolic process (GO:0006629)

Part of: Metabolism
Child pathways:
- Sphingolipid metabolism

The reduction of oxaloacetate to malate is a reaction in common between pathways of lipid and carbohydrate metabolism. Aspects of reactions involved in sphingolipid synthesis have been inferred from the known properties of the orthologous human enzymes.